Ortholog: GRIP1-associated protein 1
KEGG ortholog K27567
Symbol: GRIPAP1

Functional classification
- KEGG Orthology (KO) > Brite Hierarchies > Protein families: genetic information processing > Membrane trafficking
- Membrane trafficking > Protein recycling > Rab GTPases and associated proteins > Rab4 associated proteins

Genes in model organisms
- Homo sapiens (human): GRIPAP1
- Mus musculus (house mouse): Gripap1
- Rattus norvegicus (rat): Gripap1
- Danio rerio (zebrafish): gripap1

Cross-references
- GO: 0035255

References
- Ye B et al. GRASP-1 is a neuronal scaffold protein for the JNK signaling pathway. FEBS Lett 581:4403-10 (2007) PMID:17761173
